Pathway: D-gluconate degradation
Organism: Mus musculus (Mouse)

Class: Carbohydrate acid metabolism

Member: Gluconokinase, gene Idnk, UniProt Q8R0J8, EC 2.7.1.12
  D-gluconate + ATP => 6-phospho-D-gluconate + ADP + H(+) [RHEA:19433]
